Relations of Homo sapiens RNF138 in PhosphoSitePlus, through Pathway Commons

RNF138 has its phosphorylation controlled by ATM [PMID 17525332, 27195665].